Occurrence, Ballooning degeneration (hepatocyte) leads to Formation, Mallory body
Key event relationship 854, AOP-Wiki
Upstream event: Occurrence, Ballooning degeneration (hepatocyte)
Downstream event: Formation, Mallory body

Part of:
- Phospholipase A2 (LPLA2) inhibitors leading to hepatotoxicity (AOP 130)